MNXR170738: reaction in the MetaNetX namespace

Reaction: pre-heme d1 (MNXM1100797) + A (MNXM35) = AH2 (MNXM1105763) + heme d1 (MNXM56018)
Not balanced or not checked.
Compounds:
- pre-heme d1 (MNXM1100797; seedM:cpd34742), C34H28FeN4O10, charge -4, SMILES CC1=C(CCC(=O)[O-])C2=CC3=C(CCC(=O)[O-])C(C)=C4C=C5C(=O)[C@](C)(CC(=O)[O-])C6=[N+]5[Fe-2]5(N2C1=C[C+]1N5C(=C6)C(=O)[C@]1(C)CC(=O)[O-])N43
- A (MNXM35; chebi:13193), H4*, charge 0, SMILES [H][*]([H])([H])[H]
- AH2 (MNXM1105763; chebi:17499), H4*, charge 0, SMILES [H][*]([H])([H])[H]
- heme d1 (MNXM56018; chebi:60549), C34H26FeN4O10, charge -4, SMILES CC1=C(/C=C/C(=O)[O-])C2=CC3=C(CCC(=O)[O-])C(C)=C4C=C5C(=O)[C@](C)(CC(=O)[O-])C6=[N+]5[Fe-2]5(N2C1=CC1=[N+]5C(=C6)C(=O)[C@]1(C)CC(=O)[O-])N43

The same reaction in each source database:
- Rhea 56524: dihydro-heme d1 + A = heme d1 + AH2
